Automatic matches of the figure's words to Homo sapiens gene names (unchecked): TBX5, VAX2, BMP4, LRP6

Caption: Proposed coloboma mechanism in Lrp6-null eyes and a possible signaling network during early eye development. A: Genetic deletion of Lrp6 severely reduces expression of the dorsal retina marker genes and leads to substantial reduction or elimination of the dorsal retina territory in Lrp6-null embryos, resulting in dorsal expansion/shift of ventral neural retina territory. The dorsal shifting of the ventral retina may lead to coloboma in the ventral eye region. Arrowhead indicates the closure site of the optic cup/optic fissure at embryonic day (E) 10.5. B: We propose a possible molecular mechanism or a signaling network for early eye development that Lrp6 (and its mediated canonical Wnt signaling pathway) is acting upstream of the Bmp4 and RA signaling pathways in the dorsal eye region and plays significant roles in establishing dorsoventral retina boundaries and related morphogenetic movements. The known roles of Bmp4 and retinoic acid (RA) signaling pathways for early eye development are summarized from the literature. Dashed arrows indicate direct or indirect regulations. Solid arrows indicate the direct regulations.
Paper: Ocular Coloboma and Dorsoventral Neuroretinal Patterning Defects in Lrp6 Mutant Eyes. Cheng-Ji Zhou, et al. Dev Dyn. ;237(12):3681-3689. PMC2727282, Fig. 7
Pathway figure: Proposed coloboma mechanism in Lrp6-null eyes and a possible signaling network during early eye development
